Reaction: 6-Amino-2-oxohexanoate <-> H2O + delta1-Piperideine-2-carboxylate (SABIO-RK)
Pathways: Lysine degradation; Metabolic pathways; Tropane, piperidine and pyridine alkaloid biosynthesis
KEGG Reaction: R04175